MNXR203403: 2-(all-trans-polyprenyl)phenol 6-hydroxylase (prephenate)

Reaction: a 2-(all-trans-polyprenyl)phenol + A + prephenate = a 3-(all-trans-polyprenyl)benzene-1,2-diol + AH2 + CO2 + 3-phenylpyruvate
Not balanced or not checked.
Compounds:
- a 2-(all-trans-polyprenyl)phenol (MNXM1088947; rheaP:9516)
- A (MNXM35; chebi:13193), H4*, charge 0, SMILES [H][*]([H])([H])[H]
- prephenate (MNXM737312; chebi:29934), C10H8O6, charge -2, SMILES O=C([O-])C(=O)C[C@]1(C(=O)[O-])C=C[C@@H](O)C=C1
- a 3-(all-trans-polyprenyl)benzene-1,2-diol (MNXM1088964; rheaP:9550)
- AH2 (MNXM1105763; chebi:17499), H4*, charge 0, SMILES [H][*]([H])([H])[H]
- CO2 (MNXM13; chebi:16526), CO2, charge 0, SMILES O=C=O
- 3-phenylpyruvate (MNXM730221; chebi:18005), C9H7O3, charge -1, SMILES O=C([O-])C(=O)CC1=CC=CC=C1
EC numbers: 1.97.1.15 (2-(all-trans-polyprenyl)phenol 6-hydroxylase (prephenate))

The same reaction in each source database:
- Rhea 81671: a 2-(all-trans-polyprenyl)phenol + prephenate + A + H(+) = a 3-(all-trans-polyprenyl)benzene-1,2-diol + 3-phenylpyruvate + AH2 + CO2
